XPO5: pathway-derived functional interactions
Reactome functional interaction network. Organism: Homo sapiens.

XPO5 is functionally linked, without direction, to [same complex] RAN.